MNXR157601: Galactolipid galactosyltransferase(20:5(5Z,8Z,11Z,14Z,17Z)/16:1(9Z))

Reaction: 1,2-Diacyl-sn-glycerol(16:1(9Z)/16:0) (MNXM1091520) + Digalactosyl-diacylglycerol(20:5(5Z,8Z,11Z,14Z,17Z)/16:1(9Z)) (MNXM1092845) = 1,2-Diacyl-3-O-galactosyl-sn-glycerol(16:1(9Z)/16:0) (MNXM1093366) + 1,2-Diacyl-3-O-galactosyl-sn-glycerol(20:5(5Z,8Z,11Z,14Z,17Z)/16:1(9Z)) (MNXM1093378)
Not balanced or not checked.

The same reaction in each source database:
- BiGG GGGT_EPA_HDE_3_h (Galactolipid galactosyltransferase(20:5(5Z,8Z,11Z,14Z,17Z)/16:1(9Z))): 1,2-Diacyl-sn-glycerol(16:1(9Z)/16:0) + Digalactosyl-diacylglycerol(20:5(5Z,8Z,11Z,14Z,17Z)/16:1(9Z)) = 1,2-Diacyl-3-O-galactosyl-sn-glycerol(16:1(9Z)/16:0) + 1,2-Diacyl-3-O-galactosyl-sn-glycerol(20:5(5Z,8Z,11Z,14Z,17Z)/16:1(9Z))
